Candidate Homo sapiens genes, from OCR of the figure and alias matching: HGF, EGFR, ERBB4, FGFR3, KIT, BRAF, RASAL3, PTEN, NF1, MTOR, NF2, STK11, ATR, TP53, MYC, CDKN2B, CDKN2A, ATM, CCND1, CDK4, CDK6, RB1, RIPK4, TP63, CARD11, CREBBP, EP300, NFKBIA, NOTCH4, NOTCH1, NOTCH2

Caption: Pathway diagrams depicting the percentage of samples with alterations in3A - RAS/RAF/MEK/ERK and PI3K/AKT signaling3B - cell cycle, and3C - squamous cell differentiationAlterations are classified as activating (high-level amplification or known activating mutation colored red), inactivating (homozygous loss or truncating mutation colored blue), or potentially cancer associated (COSMIC mutation colored white). For each pathway, we show integrated heatmaps (similar to ) to show the detailed alteration pattern of each gene; however, we now also include light red and light green to represent low-level CNAs. Note that each heatmap is sorted independently across the samples, to best illustrate the pattern of mutations, such as mutual exclusivity or concurrence.
Paper: Genomic analysis of metastatic cutaneous squamous cell carcinoma. Yvonne Y. Li, et al. Clin Cancer Res. ;21(6):1447-1456. PMC4359951, F3
Pathway figure: Genomic analysis of metastatic cutaneous squamous cell carcinoma
